Possible Homo sapiens genes, matched automatically to the figure's text: POR, SNCA, MCU, TH, WAS, CAST
Possible Mus musculus genes, matched automatically to the figure's text: mic, Sis, pr, da, Om, Por, Snca, Mcu, Ad, Th, Was, Bey, Cast, Apo

Caption: KEGG Parkinson disease pathway (hsa05012). The red boxes indicate the pathways involved by TRF and levodopa, green shaded boxes are proteins that were differentially regulated by (T) TRF and (L) levodopa in differ-neural cells. The proteins behind the KEGG symbol are as follows: UCHL1:UCHL1, CaM: CALM1, CALM2, CALM3, Bip: HSPA5, mPTP: SLC25A6, VDAC1, VDAC3, CxV: ATP5F1A, TUBA/TUBB: TUBA1B, TUBB, TUBB2B, TUBB3, TUBB4B, TUBB6 (Adapted from KEGG-Parkinson’s disease pathway- hsa05012 with permission from Ref. []. 2019. Kanehisa, M.).
Paper: Tocotrienol-Rich Fraction and Levodopa Regulate Proteins Involved in Parkinson’s Disease-Associated Pathways in Differentiated Neuroblastoma Cells: Insights from Quantitative Proteomic Analysis. Kasthuri Bai Magalingam, et al. Nutrients. 2022 Nov;14(21):4632. PMC9658582, F5
Pathway figure: Tocotrienol-Rich Fraction and Levodopa Regulate Proteins Involved in Parkinson’s Disease-Associated Pathways in Differentiated Neuroblastoma Cells: Insights from Quantitative Proteomic Analysis
